Pathway: Nitrogen metabolism
Organism: Kocuria rhizophila (strain ATCC 9341 / DSM 348 / NBRC 103217 / DC2201)

Class: Nitrogen metabolism

Member: Peroxynitrite isomerase, gene KRH_05750, UniProt B2GIH3, EC 5.99.-.-
  peroxynitrite => nitrate [RHEA:63116]
  Cofactors: heme b
  Function: Heme-binding protein able to scavenge peroxynitrite and to protect free L-tyrosine against peroxynitrite-mediated nitration, by acting as a peroxynitrite isomerase that converts peroxynitrite to nitrate. Therefore, this protein likely plays a role in peroxynitrite sensing and in the detoxification of reactive nitrogen and oxygen species (RNS and ROS, respectively). Is able to bind nitric oxide (NO) in vitro, but may act as a sensor of peroxynitrite levels in vivo.
  Evidence for the pathway: by sequence model
